Ligand: GJB2
Organism: Homo sapiens
Protein name: Gap junction beta-2 protein

Receptors in cell-cell communication lists:
1. GJB2 (Gap junction beta-2 protein): listed by NeuronChatDB; Gap junction protein
2. GJB6 (Gap junction beta-6 protein): listed by NicheNet v2